Glycolysis in Paramagnetospirillum magneticum (strain ATCC 700264 / AMB-1) (Magnetospirillum magneticum)

Class: Carbohydrate degradation

Sub-pathway: D-glyceraldehyde 3-phosphate and glycerone phosphate from D-glucose
Step 2 of 4: Glucose-6-phosphate isomerase, gene pgi (amb4414), UniProt Q2VYV7, EC 5.3.1.9
  alpha-D-glucose 6-phosphate = beta-D-fructose 6-phosphate [RHEA:11816]
  Location: Cytoplasm
  Evidence for the pathway: by sequence model

Sub-pathway: pyruvate from D-glyceraldehyde 3-phosphate
Step 4 of 5: Enolase, gene eno (amb1823), UniProt Q2W698, EC 4.2.1.11
  (2R)-2-phosphoglycerate = phosphoenolpyruvate + H2O [RHEA:10164]
  Cofactors: Mg(2+)
  Location: Cytoplasm. Secreted. Cell surface
  Evidence for the pathway: by sequence model
